MNXR171872: reaction in the MetaNetX namespace

Reaction: 6 Fe(II)-[cytochrome b5] (MNXM1090125) + 4,4-dimethyl-5alpha-cholest-8-en-3beta-ol (MNXM5534) + 3 O2 (MNXM735438) = 6 Fe(III)-[cytochrome b5] (MNXM1090126) + 4alpha-carboxy-4beta-methyl-5alpha-cholest-8-en-3beta-ol (MNXM726067) + 4 H2O (WATER)
Not balanced or not checked.
Compounds:
- Fe(II)-[cytochrome b5] (MNXM1090125; rheaG:10438)
- 4,4-dimethyl-5alpha-cholest-8-en-3beta-ol (MNXM5534; chebi:87044), C29H50O, charge 0, SMILES CC(C)CCC[C@@H](C)[C@H]1CC[C@H]2C3=C(CC[C@]12C)[C@@]1(C)CC[C@H](O)C(C)(C)[C@@H]1CC3
- O2 (MNXM735438; chebi:15379), O2, charge 0, SMILES O=O
- Fe(III)-[cytochrome b5] (MNXM1090126; rheaG:10439)
- 4alpha-carboxy-4beta-methyl-5alpha-cholest-8-en-3beta-ol (MNXM726067; chebi:87047), C29H47O3, charge -1, SMILES CC(C)CCC[C@@H](C)[C@H]1CC[C@H]2C3=C(CC[C@]12C)[C@@]1(C)CC[C@H](O)[C@@](C)(C(=O)[O-])[C@@H]1CC3
- H2O (WATER; mnx:WATER), H2O, charge 0, SMILES [H]O[H]

The same reaction in each source database:
- Rhea 62776: 4,4-dimethyl-5alpha-cholest-8-en-3beta-ol + 6 Fe(II)-[cytochrome b5] + 3 O2 + 5 H(+) = 4alpha-carboxy-4beta-methyl-5alpha-cholest-8-en-3beta-ol + 6 Fe(III)-[cytochrome b5] + 4 H2O
